Curated chemical-gene interactions, Comparative Toxicogenomics Database
Organism: Rattus norvegicus

Interactions in context:
- [EGF protein co-treated with the compound] results in increased expression of MYC mRNA (PMID 12632255)

Compound: 17 alpha-iodoethynylestradiol (MeSH C023013)
